PAQR7, progestin and adipoQ receptor family member VII (Homo sapiens)

Lipid-related gene in the LIPID MAPS Proteome Database (LMP002877). Gene ID 164091. UniProt Q86WK9.

Synonyms: MPRA; PGLP; mSR
Alternate names: membrane progestin receptor alpha; mPR alpha; 2310021M12Rik; progestin and adipoQ receptor family member 7
Map Location: 1p36.11
Function: Steroid membrane receptor. Binds progesterone in vitro. May be involved in oocyte maturation.
Similarity: Belongs to the ADIPOR family.
Subcellular Location: Cell membrane ; Multi-pass membrane protein .
Tissue Specificity: Expressed in a wide range of tissues including ovary, testis, placenta, uterus and bladder.
GO function: steroid binding (IBA); steroid hormone receptor activity (IBA)
GO process: multicellular organismal development (IEA); oogenesis (IEA); response to steroid hormone (IBA); steroid hormone mediated signaling pathway (IBA)
GO component: integral component of membrane (IEA); plasma membrane (IBA)
Domains: AdipoR/Haemolysin-III-related